Fibroblast Growth Factor Receptor Signaling Pathway as a Mediator of Intrinsic Resistance to EGFR-specific Tyrosine Kinase Inhibitors in Non-Small Cell Lung Cancer
The Fibroblast Growth Factor Receptor Signaling Pathway as a Mediator of Intrinsic Resistance to EGFR-specific Tyrosine Kinase Inhibitors in Non-Small Cell Lung Cancer. Scott A. Kono, et al. Drug Resist Updat. ;12(4-5):95-102. PMC2763047, F3

While adenocarcinoma is the dominant NSCLC histology sensitive to EGFR TKIs (), studies with NSCLC cell lines indicate more frequent autocrine signaling in squamous and large cell carcinoma-derived cells through FGF2, FGF9, FGFR1-IIIc and FGFR2-IIIc (; ). Importantly, the homology of FGFRs with VEGFRs and PDGFRs results in frequent activity of VEGFR-targeted TKIs on FGFRs as well (see ). Thus, TKIs in this class target multiple RTKs including VEGFRs, PDGFRs and FGFRs.

Possible Homo sapiens genes, matched automatically to the figure's text: EGFR, TGFA, AREG, FGF2, EREG, FGF9
